MNXR135111: Aromatic alcohol:NAD+ oxidoreductase

Reaction: an aromatic alcohol + NAD(+) = NADH + benzaldehyde
Not balanced or not checked.

The same reaction in each source database:
- ModelSEED rxn06007 (Aromatic alcohol:NAD+ oxidoreductase): NAD + Aromatic alcohol = NADH + H+ + Aromatic aldehyde
